Reaction: Dolichol(12subunits) (MNXM1092915) + CTP (MNXM1103718) = Dolichol(12subunits)phosphate (MNXM1092917) + CDP (MNXM1102191)
Not balanced or not checked.
Compounds:
- Dolichol(12subunits) (MNXM1092915; biggM:dolichol12)
- CTP (MNXM1103718; chebi:37563), C9H12N3O14P3, charge -4, SMILES NC1=NC(=O)N([C@@H]2O[C@H](COP(=O)([O-])OP(=O)([O-])OP(=O)([O-])[O-])[C@@H](O)[C@H]2O)C=C1
- Dolichol(12subunits)phosphate (MNXM1092917; biggM:dolp12)
- CDP (MNXM1102191; chebi:58069), C9H12N3O11P2, charge -3, SMILES NC1=NC(=O)N([C@@H]2O[C@H](COP(=O)([O-])OP(=O)([O-])[O-])[C@@H](O)[C@H]2O)C=C1

The same reaction in each source database:
- BiGG: CDP C9H12N3O11P2 + H+ + Dolichol(12subunits)phosphate = CTP C9H12N3O14P3 + Dolichol(12subunits)

Names: Dolicholkinase(12subunits)

Source identifiers: BiGG DOLK12
MetaNetX MNXR155989
